EC 1.1.1.295: momilactone-A synthase

Other names: momilactone A synthase
Class: Oxidoreductases (EC 1.-.-.-) > Acting on the CH-OH group of donors (EC 1.1.-.-) > With NAD(+) or NADP(+) as acceptor (EC 1.1.1.-)
Reaction catalysed:
- 3beta-hydroxy-9beta-pimara-7,15-dien-19,6beta-olide + NAD(+) = momilactone A + NADH + H(+)
- 3beta-hydroxy-9beta-pimara-7,15-dien-19,6beta-olide + NADP(+) = momilactone A + NADPH + H(+)
Rhea reactions: 3beta-hydroxy-9beta-pimara-7,15-dien-19,6beta-olide + NAD(+) = momilactone A + NADH + H(+) (RHEA:25363); 3beta-hydroxy-9beta-pimara-7,15-dien-19,6beta-olide + NADP(+) = momilactone A + NADPH + H(+) (RHEA:25367)
Comments:
- The rice phytoalexin momilactone A is a diterpenoid secondary metabolite that is involved in the defense mechanism of the plant.
- Momilactone A is produced in response to attack by a pathogen through the perception of elicitor signal molecules such as chitin oligosaccharide, or after exposure to UV irradiation.
- The enzyme, which catalyzes the last step in the biosynthesis of momilactone A, can use both NAD(+) and NADP(+) but activity is higher with NAD(+).

Swiss-Prot proteins (1 in 1 organisms):
- Oryza sativa subsp. japonica (Rice): Os04g0179200 (Q7FAE1)
